MNXR160465: Omega-3 desaturase (18:0/18:3(9Z,12Z,15Z))(PC sn-2)

Reaction: Phosphatidylcholine(18:0/18:2(9Z,12Z)) + 2 NADH + 2 Ferricytochrome b5 + O2 = Phosphatidylcholine(18:0/18:3(9Z,12Z,15Z)) + 2 Ferrocytochrome b5 + 2 NAD(+) + 2 H2O
Not balanced or not checked.

The same reaction in each source database:
- BiGG PCW3DS_STC_ALNA_sn2_c (Omega-3 desaturase (18:0/18:3(9Z,12Z,15Z))(PC sn-2)): 2 H2O H2O + 2 Nicotinamide adenine dinucleotide + 2 Ferrocytochrome b5 + Phosphatidylcholine(18:0/18:3(9Z,12Z,15Z)) = 2 Nicotinamide adenine dinucleotide - reduced + O2 O2 + 2 Ferricytochrome b5 + Phosphatidylcholine(18:0/18:2(9Z,12Z))
